Organism: Homo sapiens
EC: 3.1.3.-
Specific function: Has enzymatic activity against both sphingosine 1-phosphate (S1P) and dihydro-S1P. Regulates intracellular and extracellular S1P levels.

Reactions
reaction R06520 (experimental data)

Pathways
sphingolipid metabolism

Associated metabolites
Sphinganine 1-phosphate; Water; Sphinganine; Phosphate

Gene Ontology
Biological process: sphingosine metabolic process; sphinganine-1-phosphate metabolic process; sphingolipid biosynthetic process; apoptotic process; phospholipid metabolic process; small molecule metabolic process
Cellular component: integral to membrane; endoplasmic reticulum membrane
Molecular function: sphingosine-1-phosphate phosphatase activity

Protein: Sphingosine-1-phosphate phosphatase 1 (gene SGPP1, UniProt Q9BX95, HMDBP11951); also called SPPase1, Spp1, hSPP1, hSPPase1, Sphingosine-1-phosphatase 1